PROSER2-AS1 (Homo sapiens): relations recorded in Comparative Toxicogenomics Database

PROSER2-AS1 is affected by Aflatoxin B2 alpha [PMID 30157460]; aflatoxin B1 [PMID 30157460]; benzo[e]pyrene [PMID 30157460]; folic acid [PMID 21867686]; methapyrilene [PMID 30157460]; propofol [PMID 35238236]; silicon dioxide [PMID 23806026].